# Chitinase family protein 3 (UniProt Q2VT96, HMDBP10665)

Organism: Homo sapiens
Type: enzyme
Location: Cytoplasmic
General function: Involved in chitin binding
Domains: CBM_14 (PF01607), Glyco_hydro_18 (PF00704)

## Associated metabolites
Chitin

## Gene Ontology
Component: extracellular region
Function: chitin binding; hydrolase activity, hydrolyzing o-glycosyl compounds; hydrolase activity, acting on glycosyl bonds; polysaccharide binding; pattern binding; chitinase activity; ion binding; hydrolase activity; catalytic activity; binding; cation binding
Process: aminoglycan catabolic process; polysaccharide catabolic process; chitin metabolic process; chitin catabolic process; aminoglycan metabolic process; polysaccharide metabolic process; carbohydrate metabolic process; primary metabolic process; metabolic process